NOP15 (SGD:S000005054)
GO-CAM causal activity model. Organism: Saccharomyces cerevisiae S288C.

Annotated activities:
- NOP15 has rRNA binding; part of rRNA processing [direct assay: PMID 27643814]
- NOP15 has ribosomal large subunit binding; part of ribosomal large subunit biogenesis [direct assay: PMID 27643814]
Other statements:
- NOP15 (located in nucleolus) [direct assay: PMID 11583614]
- NOP15 (located in nucleus) [direct assay: PMID 10953080]
- NOP15 (part of preribosome, large subunit precursor) [high throughput direct assay: PMID 23212245]